Organism: Homo sapiens
Source: DisGeNet, disease

Members (5):
ADORA1, CASP3, EDN1, EDNRB, NOS2

Category: Subarachnoid Hemorrhage, Intracranial